MNXR148518: peptide-tryptophan:oxygen 2,3-oxidoreductase (decyclizing)

Reaction: O2 (MNXM735438) + Peptide tryptophan (MNXM738631) = Peptide formylkynurenine (MNXM741258)
Mass and charge balanced.
Compounds:
- O2 (MNXM735438; chebi:15379), O2, charge 0, SMILES O=O
- Peptide tryptophan (MNXM738631; keggC:C02732), C12H11N3O2*2, charge 0, SMILES [*]NC(=O)[C@H](CC1=CNC2=C1C=CC=C2)NC([*])=O
- Peptide formylkynurenine (MNXM741258; keggC:C03529), C12H11N3O4*2, charge 0, SMILES [*]NC(=O)[C@H](CC(=O)C1=CC=CC=C1NC=O)NC([*])=O
EC numbers: 1.13.11.26 (peptide-tryptophan 2,3-dioxygenase)

The same reaction in each source database:
- KEGG R04032 (peptide-tryptophan:oxygen 2,3-oxidoreductase (decyclizing)): Peptide tryptophan + Oxygen <=> Peptide formylkynurenine
